# MPLKIP
Organism: Homo sapiens
Identifier: Q8TAP9
Protein name: M-phase-specific PLK1-interacting protein

Regulation collected from pathway and interaction resources:
1. CDK1 (Cyclin-dependent kinase 1) activates MPLKIP [HPRD, PhosphoSite, SIGNOR, iPTMnet, phosphoELM; PMID 17310276]
2. E2F4 (Transcription factor E2F4) regulates transcription of MPLKIP [HTRIdb; PMID 17531812]
3. Phosphorylation at Ser93 by CDK1 [HPRD, PhosphoSite, SIGNOR, phosphoELM; PMID 17310276]
4. Phosphorylation at Ser104 by CDK1 [HPRD, PhosphoSite, SIGNOR, phosphoELM; PMID 17310276]
5. Phosphorylation at Thr120 by CDK1 [HPRD, PhosphoSite, SIGNOR, phosphoELM; PMID 17310276]

Intercellular roles and location: intracellular